PnuR regulon
Shewanella baltica OS155, RegPrecise 3

Biological process: NAD biosynthesis
Regulator family: CRP
Regulator locus tag: Sbal_3793
Regulog: PnuR - Shewanellaceae
Regulator type: Transcription factor
Regulation mode: activator
Size: 2 genes in 1 operons
Method: comparative genomics reconstruction; positions are relative to the first gene's start codon

Regulated operons:
Operon pnuC-nmrP
  Site: AAAGGGACAAAAGTCCGTTT at -83 (score 4.5)
  pnuC (Sbal_3795): Ribosyl nicotinamide transporter, PnuC-like
  nmrP (Sbal_3794): N-Ribosylnicotinamide phosphorylase (EC 2.4.2.1), predicted
